Transcription factor p65 (RELA, UniProt Q04206)

Organism: Homo sapiens

Function:
NF-kappa-B is a pleiotropic transcription factor present in almost all cell types and is the endpoint of a series of signal transduction events that are initiated by a vast array of stimuli related to many biological processes such as inflammation, immunity, differentiation, cell growth, tumorigenesis and apoptosis. NF-kappa-B is a homo- or heterodimeric complex formed by the Rel-like domain-containing proteins RELA/p65, RELB, NFKB1/p105, NFKB1/p50, REL and NFKB2/p52 and the heterodimeric p65-p50 complex appears to be most abundant one. The dimers bind at kappa-B sites in the DNA of their target genes and the individual dimers have distinct preferences for different kappa-B sites that they can bind with distinguishable affinity and specificity. Different dimer combinations act as transcriptional activators or repressors, respectively. NF-kappa-B is controlled by various mechanisms of post-translational modification and subcellular compartmentalization as well as by interactions with other cofactors or corepressors. NF-kappa-B complexes are held in the cytoplasm in an inactive state complexed with members of the NF-kappa-B inhibitor (I-kappa-B) family. In a conventional activation pathway, I-kappa-B is phosphorylated by I-kappa-B kinases (IKKs) in response to different activators, subsequently degraded thus liberating the active NF-kappa-B complex which translocates to the nucleus. NF-kappa-B heterodimeric p65-p50 and p65-c-Rel complexes are transcriptional activators. The NF-kappa-B p65-p65 complex appears to be involved in invasin-mediated activation of IL-8 expression. The inhibitory effect of I-kappa-B upon NF-kappa-B the cytoplasm is exerted primarily through the interaction with p65. p65 shows a weak DNA-binding site which could contribute directly to DNA binding in the NF-kappa-B complex. Associates with chromatin at the NF-kappa-B promoter region via association with DDX1. Essential for cytokine gene expression in T-cells (PubMed:15790681).

Reactions it takes part in:
RELA,NFKB1 Complex => Nuclear factor NF-kappa-B p105 subunit + Transcription factor p65

Regulation:
Transcription factor p65 activates (+) CAMK,TNF, TNFAIP3, IL1A Complex
Transcription factor p65 activates (+) NF-kappa-B inhibitor alpha